NOC4L: innate immunity interactions
Curated in InnateDB. Organism: Homo sapiens.

USHBP1 interacts with NOC4L (physical association). pull down, T cell, embryonic kidney cell line, PMID 16189514; affinity chromatography technology, PMID 16189514